EAF5 (SGD:S000000744)
Organism: Saccharomyces cerevisiae S288C
Type: Gene Ontology causal activity model

Annotated activities:
- EAF5 has no recorded molecular function [GO_REF:0000015]
- EAF5 acts in DNA repair [PMID 16135807]
Other statements:
- EAF5 (located in cytosol) [PMID 22932476]
- EAF5 (located in nucleus) [PMID 22932476]
- EAF5 (part of NuA4 histone acetyltransferase complex) [PMID 15485911]